# NR1H2
Organism: Homo sapiens
Protein name: Oxysterols receptor LXR-beta

Ligands in cell-cell communication lists:
24-Hydroxycholesterol: listed by MEBOCOST, MetaLinksDB; metabolite receptor; metabolite activation
27-Hydroxycholesterol: listed by MEBOCOST, MetaLinksDB; metabolite receptor; metabolite activation
Desmosterol: listed by MEBOCOST, MetaLinksDB; metabolite receptor; metabolite activation
Desmosterol (made or released through DHCR7): listed by CellChatDB v2, CellPhoneDB v5; Desmosterol signalling; non-protein signaling; Signaling by Cholesterol/Desmosterol; ligand-receptor
17-Epiestriol: listed by MetaLinksDB; metabolite binding; score 393
17-Hydroxyprogesterone: listed by MetaLinksDB; metabolite binding; score 443
17a-Ethynylestradiol: listed by MetaLinksDB; metabolite binding; score 230
22b-Hydroxycholesterol: listed by MetaLinksDB; metabolite activation
5b-Dihydrotestosterone: listed by MetaLinksDB; metabolite binding; score 212
9-cis-Retinoic acid: listed by MetaLinksDB; metabolite binding; score 464
Aldosterone: listed by MetaLinksDB; metabolite binding; score 358
Androstanedione: listed by MetaLinksDB; metabolite binding; score 290
Androstenedione: listed by MetaLinksDB; metabolite binding; score 360
Androstenol: listed by MetaLinksDB; metabolite binding; score 438; score 508
Bexarotene: listed by MetaLinksDB; metabolite binding; score 362
Budesonide: listed by MetaLinksDB; metabolite binding; score 322
Calcitriol: listed by MetaLinksDB; metabolite binding; score 554
Calcium: listed by MetaLinksDB; metabolite binding; score 800
Cholesterol: listed by MetaLinksDB; metabolite activation; score 878
Cholic acid: listed by MetaLinksDB; metabolite binding; score 451
Crustecdysone: listed by MetaLinksDB; metabolite binding; score 716
DHCR7 (7-dehydrocholesterol reductase): listed by OmniPath ligrecextra
Danazol: listed by MetaLinksDB; metabolite binding; score 347
Desoximetasone: listed by MetaLinksDB; metabolite binding; score 389
Dexamethasone: listed by MetaLinksDB; metabolite binding; score 300
Dihydrotestosterone: listed by MetaLinksDB; metabolite binding; score 436
Epitestosterone: listed by MetaLinksDB; metabolite binding; score 291
Estradiol: listed by MetaLinksDB; metabolite binding; score 516
Ethynodiol Diacetate: listed by MetaLinksDB; metabolite binding; score 351
Flunisolide: listed by MetaLinksDB; metabolite binding; score 294
Fluocinonide: listed by MetaLinksDB; metabolite binding; score 437
Fluorometholone: listed by MetaLinksDB; metabolite binding; score 249
Flurandrenolide: listed by MetaLinksDB; metabolite binding; score 346
Fluticasone propionate: listed by MetaLinksDB; metabolite binding; score 385
Isoursodeoxycholic acid: listed by MetaLinksDB; metabolite binding; score 393
Liothyronine: listed by MetaLinksDB; metabolite binding; score 335
Lithocholic acid: listed by MetaLinksDB; metabolite binding; score 568
Methyltestosterone: listed by MetaLinksDB; metabolite binding; score 352
Mifepristone: listed by MetaLinksDB; metabolite binding; score 548
Nandrolone: listed by MetaLinksDB; metabolite binding; score 363
Norethindrone: listed by MetaLinksDB; metabolite binding; score 446
Oleic acid: listed by MetaLinksDB; metabolite binding; score 488
PA(16:0/16:0): listed by MetaLinksDB; metabolite binding; score 484
Prednisolone: listed by MetaLinksDB; metabolite binding; score 306
Progesterone: listed by MetaLinksDB; metabolite binding; score 482
Spironolactone: listed by MetaLinksDB; metabolite binding; score 227
Stanozolol: listed by MetaLinksDB; metabolite binding; score 301
Testosterone: listed by MetaLinksDB; metabolite binding; score 424
Testosterone Propionate: listed by MetaLinksDB; metabolite binding; score 310
all-trans-Retinoic acid: listed by MetaLinksDB; metabolite binding; score 876